# Transfer of amino group: reactions of human microbiome metabolites

Source: MiMeDB, the Microbial Metabolites Database

## Reactions (main precursor => main product)
Oxoglutaric acid => L-Glutamic acid; enzyme: Succinylornithine transaminase; found in 1 microbe, among them Escherichia coli; source PathBank
L-Glutamic acid => Oxoglutaric acid; enzyme: dTDP-4-amino-4,6-dideoxygalactose transaminase; found in 1 microbe, among them Escherichia coli; source PathBank
L-Glutamic acid => L-Alanine; enzyme: Probable kynurenine--oxoglutarate transaminase BNA3; found in 1 microbe; source PathBank
L-Asparagine => 2-oxosuccinamate; enzyme: Asparagine--oxo-acid transaminase; found in 1 microbe, among them Streptococcus mutans; source RHEA
alpha-Ketoglutarate => L-Glutamic acid; enzyme: Putative [LysW]-aminoadipate semialdehyde/glutamate semialdehyde transaminase; found in 12 microbes, among them Pyrococcus horikoshii, Sulfolobus acidocaldarius, Thermococcus kodakarensis, Sulfolobus solfataricus, Pyrococcus furiosus, Pyrobaculum aerophilum, Sulfolobus tokodaii, Pyrococcus abyssi, Aeropyrum pernix, Thermus thermophilus, Deinococcus radiodurans; source RHEA
alpha-Ketoglutarate => L-Glutamic acid; enzyme: Putative [LysW]-aminoadipate semialdehyde/glutamate semialdehyde transaminase; found in 9 microbes, among them Pyrococcus horikoshii, Sulfolobus acidocaldarius, Thermococcus kodakarensis, Sulfolobus solfataricus, Pyrococcus furiosus, Pyrobaculum aerophilum, Sulfolobus tokodaii, Pyrococcus abyssi, Aeropyrum pernix; source RHEA